Tlr11: innate immunity interactions
Curated in InnateDB. Organism: Mus musculus.

- Tlr11 interacts with Ehf (transcriptional regulation; Tlr11 dna). electrophoretic mobility supershift assay, epithelial cell of lung, lung, PMID 19801549; chromatin immunoprecipitation assays, epithelial cell of lung, lung, PMID 19801549
- Tlr11 interacts with Elf3 (transcriptional regulation; Tlr11 dna). electrophoretic mobility supershift assay, epithelial cell of lung, lung, PMID 19801549; chromatin immunoprecipitation assays, epithelial cell of lung, lung, PMID 19801549
- Tlr11 interacts with Irf8 (transcriptional regulation; Tlr11 dna). electrophoretic mobility supershift assay, epithelial cell of lung, lung, PMID 19801549; chromatin immunoprecipitation assays, epithelial cell of lung, lung, PMID 19801549